Drug: Levophenacylmorphan (INN)
KEGG drug D12687

## Properties
  Formula: C24H27NO2
  Exact mass: 361.2042
  Mol weight: 361.48

## Efficacy
  Analgesic (narcotic), Opioid receptor agonist

## Pathways of the targets
  Neuroactive ligand-receptor interaction (hsa04080)

## Class
  Neuropsychiatric agent
  DG01564 Opioid receptor agonist
  DG01563 mu-Opioid receptor agonist
  Analgesic
  DG01984 Opioid analgesics
